Coenzyme A biosynthesis in Streptococcus pneumoniae (strain Taiwan19F-14)

Class: Cofactor biosynthesis

Sub-pathway: CoA from (R)-pantothenate
Step 1 of 5: Pantothenate kinase, gene coaA (SPT_1364), UniProt C1CS52, EC 2.7.1.33
  (R)-pantothenate + ATP = (R)-4'-phosphopantothenate + ADP + H(+) [RHEA:16373]
  Location: Cytoplasm
  Evidence for the pathway: by sequence model
Step 4 of 5: Phosphopantetheine adenylyltransferase, gene coaD (SPT_1948), UniProt C1CTM3, EC 2.7.7.3
  (R)-4'-phosphopantetheine + ATP + H(+) = 3'-dephospho-CoA + diphosphate [RHEA:19801]
  Cofactors: Mg(2+)
  Location: Cytoplasm
  Function: Reversibly transfers an adenylyl group from ATP to 4'-phosphopantetheine, yielding dephospho-CoA (dPCoA) and pyrophosphate.
  Evidence for the pathway: by sequence model
